Pathway figure: Phosphorylation of eIF2A signaling pathway attenuates obesity-induced non-alcoholic fatty liver disease in an ER stress and autophagy-dependent manner
Paper: Phosphorylation of eIF2α signaling pathway attenuates obesity-induced non-alcoholic fatty liver disease in an ER stress and autophagy-dependent manner. Jie Li, et al. Cell Death Dis. 2020 Dec;11(12):1069. PMC7736876, F8
Possible Homo sapiens genes, matched automatically to the figure's text: EIF2A, ATF4, ATF7IP, DDIT3

Caption: Salubrinal alleviated hepatic steatosis and lipidosis by inhibiting the ER stress and alerting autophagy through eIF2α signaling.
